A biochemical reaction

[Equation]
(S)-Malate <=> (S)-Lactate + CO2

[Compounds]
* CO2 (C00011, CO2)
* (S)-Malate (C00149, C4H6O5)
* (S)-Lactate (C00186, C3H6O3)

[Substrate-product pairs]
* (S)-Malate / (S)-Lactate (RC00282)

[Pathways]
* Pyruvate metabolism (map00620)
* Metabolic pathways (map01100)
* Microbial metabolism in diverse environments (map01120)

This reaction is (S)-malate carboxy-lyase.
KEGG reaction R11074

[Enzymes]
* malolactic enzyme (EC 4.1.1.101)

[Orthologs]
* malolactic enzyme (mleA, mleS, K22212)

[Cross-references]
* RHEA: 46279
